Reaction: Reduced DHOD (MNXM1137610) + ferricyanide (MNXM729731) = Oxidized DHOD complex (MNXM1137615) + ferrocyanide (MNXM729733)
Not balanced or not checked.
Compounds:
- Reduced DHOD (MNXM1137610; sabiorkM:32536)
- ferricyanide (MNXM729731; chebi:5020), C6FeN6, charge -3, SMILES N#C[Fe-3](C#N)(C#N)(C#N)(C#N)C#N
- Oxidized DHOD complex (MNXM1137615; sabiorkM:32541)
- ferrocyanide (MNXM729733; chebi:5032), C6FeN6, charge -4, SMILES N#C[Fe-4](C#N)(C#N)(C#N)(C#N)C#N

The same reaction in each source database:
- SABIO-RK: Hexacyanoferrate(III) + Reduced DHOD = Hexacyanoferrate(II) + Oxidized DHOD complex

Names: dihydroorotate dehydrogenase (quinone)
EC numbers: 1.3.5.2 (dihydroorotate dehydrogenase (quinone))
Source identifiers: SABIO-RK 15971
MetaNetX MNXR195327
